Relations of Homo sapiens stearoyl-CoA(4-) in Recon X, through Pathway Commons
These relations were computed from reaction records, so a cited paper may support only one of the underlying steps.

stearoyl-CoA(4-) is produced from FAD; all-cis-octadeca-6,9,12,15-tetraenoic acid [PMID 8584017]; coenzyme A(4-) [PMID 1528846, 1988962, 8584017, 9153233, 10092594, 10578051 and 2 more]; ferricytochrome b5 [PMID 15907797, 17530838, 18286258]; icosanoyl-CoA; malonyl-CoA(5-) [PMID 2669958, 11756679, 15507492]; octadecanoate [PMID 9153233, 10092594, 10578051, 16103133, 16940157]; palmitoyl-CoA(4-) [PMID 2669958, 11756679, 15507492]; stearoylcarnitine [PMID 1528846, 1988962]; trans-2-octadecenoyl-CoA [PMID 10479480, 12482854].
stearoyl-CoA(4-) is used to produce (S)-3-hydroxyoctadecanoyl-CoA [PMID 11751554]; 3-oxoicosanoyl-CoA [PMID 10479480]; acetyl-CoA(4-) [PMID 2565344, 3035565]; coenzyme A(4-) [PMID 1988962, 2760547, 7822296, 9153233, 9242919, 10092594 and 7 more]; ferricytochrome b5 [PMID 7909540, 10229681, 15610069, 15907797, 17530838, 18286258]; hydrogen peroxide; octadecanoate [PMID 9153233, 10092594, 10578051, 16103133, 16940157]; palmitoyl-CoA(4-) [PMID 2565344, 3035565]; stearoylcarnitine [PMID 1988962]; trans-2-octadecenoyl-CoA [PMID 10479480, 14967823].
stearoyl-CoA(4-) reacts with (R)-carnitine [PMID 1988962]; FAD [PMID 2565344, 3035565, 11751554]; cholesterol [PMID 2760547, 7822296, 9242919]; coenzyme A(4-) [PMID 2565344, 3035565]; ferrocytochrome b5 [PMID 7909540, 10229681, 15610069, 15907797, 17530838, 18286258]; malonyl-CoA(5-) [PMID 10479480]; sn-glycerol 3-phosphate(2-) [PMID 12573444, 17170135, 17389595].